6-Geranylchrysin
KEGG compound C11574

Properties
Formula: C25H26O4
Exact mass: 390.1831
Mol weight: 390.47

Classification
Lipids > PK  Polyketides > PK12 Flavonoids > PK1211 Flavones and Flavonols

Cross-references
PubChem: 13739
ChEBI: 2185
J-GLOBAL: J2.775.200D
